transmembrane (part 2 of 2)
Organism: Homo sapiens
Source: Ramilowski_location, locational category of intercellular communication

Members (5624):
- NMUR1, NMUR2, NNAT, NNT, NOC2L, NOC4L, NOL11, NOL6, NOMO1, NOMO2, NOMO3, NOTCH1, NOTCH2, NOTCH3, NOTCH4, NOX1, NOX3, NOX4, NOX5, NPBWR1, NPBWR2, NPC1, NPC1L1, NPDC1, NPEPPS, NPFFR1, NPFFR2, NPHP1, NPHS1, NPHS2, NPIPA1, NPIPA2, NPIPA3, NPIPA5, NPIPA7, NPIPA8, NPIPB11, NPIPB15, NPIPB3, NPIPB4, NPIPB5, NPIPB6, NPIPB8, NPIPB9, NPR1, NPR2, NPR3, NPSR1, NPTN, NPY1R
- NPY2R, NPY4R, NPY5R, NR3C1, NR4A1, NRAC, NRCAM, NRG1, NRG2, NRG3, NRG4, NRM, NRN1, NRN1L, NRP1, NRP2, NRROS, NRSN1, NRSN2, NRXN1, NRXN2, NRXN3, NSDHL, NSMCE3, NT5E, NTRK1, NTRK2, NTRK3, NTSR1, NTSR2, NUDT8, NUP188, NUP205, NUP210, NUP210L, NUP93, NUS1, NYNRIN, NYX, OCA2, OCIAD1, OCIAD2, OCLN, OCSTAMP, ODF4, ODR4, OGFOD3, OLR1, OMA1, OMG
- OPA3, OPALIN, OPN1LW, OPN1MW, OPN1SW, OPN3, OPN4, OPN5, OPRD1, OPRK1, OPRL1, OPRM1, OR10A2, OR10A3, OR10A4, OR10A5, OR10A6, OR10A7, OR10AD1, OR10AG1, OR10C1, OR10G2, OR10G3, OR10G4, OR10G7, OR10G8, OR10G9, OR10H1, OR10H2, OR10H3, OR10H4, OR10H5, OR10J1, OR10J3, OR10J4, OR10J5, OR10K1, OR10K2, OR10P1, OR10Q1, OR10R2, OR10S1, OR10T2, OR10V1, OR10W1, OR10X1, OR10Z1, OR11A1, OR11G2, OR11H1
- OR11H12, OR11H2, OR11H4, OR11H6, OR11H7, OR11L1, OR12D2, OR12D3, OR13A1, OR13C2, OR13C3, OR13C4, OR13C5, OR13C8, OR13C9, OR13D1, OR13F1, OR13G1, OR13H1, OR13J1, OR14A16, OR14C36, OR14I1, OR14J1, OR14K1, OR1A1, OR1A2, OR1B1, OR1C1, OR1D2, OR1D4, OR1D5, OR1E1, OR1E2, OR1E3, OR1F1, OR1F12P, OR1G1, OR1I1, OR1J1, OR1J2, OR1J4, OR1K1, OR1L1, OR1L3, OR1L4, OR1L6, OR1L8, OR1M1, OR1N1
- OR1N2, OR1P1, OR1Q1, OR1S1, OR1S2, OR2A1, OR2A12, OR2A14, OR2A2, OR2A25, OR2A4, OR2A5, OR2A7, OR2AE1, OR2AG1, OR2AG2, OR2AK2, OR2AP1, OR2AT4, OR2B11, OR2B2, OR2B3, OR2B6, OR2C1, OR2C3, OR2D2, OR2D3, OR2F1, OR2F2, OR2G2, OR2G3, OR2G6, OR2H1, OR2H2, OR2J1, OR2J2, OR2J3, OR2K2, OR2L13, OR2L2, OR2L3, OR2L5, OR2L8, OR2M2, OR2M3, OR2M4, OR2M5, OR2M7, OR2S2, OR2T1
- OR2T10, OR2T11, OR2T12, OR2T2, OR2T27, OR2T29, OR2T3, OR2T33, OR2T34, OR2T35, OR2T4, OR2T5, OR2T6, OR2T7, OR2T8, OR2V1, OR2V2, OR2W1, OR2W3, OR2Y1, OR2Z1, OR3A1, OR3A2, OR3A3, OR4A15, OR4A16, OR4A47, OR4A5, OR4B1, OR4C11, OR4C12, OR4C13, OR4C15, OR4C16, OR4C3, OR4C45, OR4C46, OR4C5, OR4C6, OR4D1, OR4D10, OR4D11, OR4D2, OR4D5, OR4D6, OR4D9, OR4E1, OR4E2, OR4F15, OR4F17
- OR4F21, OR4F3, OR4F4, OR4F5, OR4F6, OR4K1, OR4K13, OR4K14, OR4K15, OR4K17, OR4K2, OR4K3, OR4K5, OR4L1, OR4M1, OR4M2, OR4N2, OR4N4, OR4N5, OR4P4, OR4Q2, OR4Q3, OR4S1, OR4S2, OR4X1, OR4X2, OR51A2, OR51A4, OR51A7, OR51B2, OR51B4, OR51B5, OR51B6, OR51D1, OR51E1, OR51E2, OR51F1, OR51F2, OR51G1, OR51G2, OR51I1, OR51I2, OR51J1, OR51L1, OR51M1, OR51Q1, OR51S1, OR51T1, OR51V1, OR52A1
- OR52A5, OR52B2, OR52B4, OR52B6, OR52D1, OR52E1, OR52E2, OR52E4, OR52E5, OR52E6, OR52E8, OR52H1, OR52I1, OR52I2, OR52J3, OR52K1, OR52K2, OR52L1, OR52M1, OR52N1, OR52N2, OR52N4, OR52N5, OR52R1, OR52W1, OR52Z1P, OR56A1, OR56A3, OR56A4, OR56A5, OR56B1, OR56B4, OR5A1, OR5A2, OR5AC1, OR5AC2, OR5AK2, OR5AL1, OR5AN1, OR5AP2, OR5AR1, OR5AS1, OR5AU1, OR5B12, OR5B17, OR5B2, OR5B21, OR5B3, OR5C1, OR5D13
- OR5D14, OR5D16, OR5D18, OR5F1, OR5G3, OR5H1, OR5H14, OR5H15, OR5H2, OR5H6, OR5I1, OR5J2, OR5K1, OR5K2, OR5K3, OR5K4, OR5L1, OR5L2, OR5M1, OR5M10, OR5M11, OR5M3, OR5M8, OR5M9, OR5P2, OR5P3, OR5T1, OR5T2, OR5T3, OR5V1, OR5W2, OR6A2, OR6B1, OR6B2, OR6B3, OR6C1, OR6C2, OR6C3, OR6C4, OR6C6, OR6C65, OR6C68, OR6C70, OR6C74, OR6C75, OR6C76, OR6F1, OR6J1, OR6K2, OR6K3
- OR6K6, OR6M1, OR6N1, OR6N2, OR6P1, OR6Q1, OR6S1, OR6T1, OR6V1, OR6X1, OR6Y1, OR7A10, OR7A17, OR7A5, OR7C1, OR7C2, OR7D2, OR7D4, OR7E24, OR7G1, OR7G2, OR7G3, OR8A1, OR8B12, OR8B2, OR8B3, OR8B4, OR8B8, OR8D1, OR8D2, OR8D4, OR8G1, OR8G2P, OR8G3, OR8G5, OR8H1, OR8H2, OR8H3, OR8I2, OR8J1, OR8J2, OR8J3, OR8K1, OR8K3, OR8K5, OR8S1, OR8U1, OR8U3, OR8U8, OR8U9
- OR9A2, OR9A4, OR9G1, OR9G4, OR9G9, OR9I1, OR9K2, OR9Q1, OR9Q2, ORAI1, ORAI2, ORAI3, ORC2, ORC5, ORMDL1, ORMDL2, ORMDL3, OSBPL5, OSBPL8, OSBPL9, OSMR, OST4, OSTC, OSTM1, OTOA, OTOF, OTOP1, OTOP2, OTOP3, OTULINL, OXA1L, OXER1, OXGR1, OXTR, P2RX1, P2RX2, P2RX3, P2RX4, P2RX5, P2RX6, P2RX7, P2RY1, P2RY10, P2RY11, P2RY12, P2RY13, P2RY14, P2RY2, P2RY4, P2RY6
- P2RY8, P4HTM, PABIR3, PACC1, PAG1, PAK4, PAM, PANK1, PANK2, PANX1, PANX2, PANX3, PAPOLA, PAPOLB, PAPOLG, PAQR3, PAQR4, PAQR5, PAQR6, PAQR7, PAQR8, PAQR9, PARL, PARM1, PARP16, PARP8, PARVA, PARVB, PBOV1, PBXIP1, PCDH1, PCDH10, PCDH11X, PCDH11Y, PCDH12, PCDH15, PCDH17, PCDH18, PCDH19, PCDH7, PCDH8, PCDH9, PCGF2, PCNX1, PCNX2, PCNX3, PCNX4, PCSK4, PCSK5, PCSK7
- PDCD1, PDCD1LG2, PDE3A, PDE3B, PDGFRA, PDGFRB, PDPN, PDZK1IP1, PEAK3, PEAR1, PECAM1, PEDS1, PEMT, PERM1, PERP, PET100, PEX10, PEX11A, PEX11B, PEX11G, PEX12, PEX13, PEX14, PEX16, PEX2, PEX26, PEX3, PGAP1, PGAP2, PGAP3, PGAP4, PGAP6, PGBD1, PGBD2, PGBD3, PGBD4, PGBD5, PGR, PGRMC1, PGRMC2, PHEX, PHKG1, PHKG2, PHTF1, PHTF2, PI16, PI4KA, PIANP, PIEZO1, PIEZO2
- PIGA, PIGB, PIGC, PIGF, PIGG, PIGH, PIGK, PIGM, PIGN, PIGO, PIGP, PIGQ, PIGR, PIGS, PIGT, PIGU, PIGV, PIGW, PIGX, PIGY, PIGZ, PIK3CD, PIK3IP1, PILRA, PILRB, PIP4P1, PIP4P2, PIRT, PISD, PKD1, PKD1L1, PKD1L1-AS1, PKD1L2, PKD1L3, PKD2, PKD2L1, PKD2L2, PKDREJ, PKHD1, PKHD1L1, PKMYT1, PKP3, PLA2G15, PLA2G4C, PLA2G6, PLA2R1, PLAAT1, PLAAT2, PLAAT3, PLAAT4
- PLB1, PLD3, PLD4, PLD5, PLEKHB1, PLEKHB2, PLEKHH1, PLEKHH2, PLGRKT, PLLP, PLN, PLP1, PLP2, PLPP1, PLPP2, PLPP3, PLPP4, PLPP5, PLPP6, PLPP7, PLSCR2, PLSCR4, PLVAP, PLXDC1, PLXDC2, PLXNA1, PLXNA2, PLXNA3, PLXNA4, PLXNB1, PLXNB2, PLXNB3, PLXNC1, PLXND1, PM20D1, PMEL, PMEPA1, PMP22, PNKD, PNLDC1, PNMA8A, PNPLA3, PNPLA5, PNPLA6, PNPLA7, PNPLA8, PODXL, PODXL2, POLE3, POLL
- POLR1E, POM121, POM121C, POMGNT1, POMK, POMT1, POMT2, POPDC1, POPDC2, POPDC3, POR, PORCN, POTEB2, POTEB3, POTEC, POTED, POTEE, POTEF, POTEG, POTEH, POTEI, POTEJ, POTEM, PPM1F, PPM1L, PPP1R3A, PPP1R3F, PPP4R3A, PPP4R3B, PPP6R1, PRAF2, PREB, PRIMA1, PRLHR, PRLR, PRND, PRNP, PROCR, PROKR1, PROKR2, PROM1, PROM2, PRPH2, PRR14L, PRR23E, PRR7, PRRG1, PRRG2, PRRG3, PRRG4
- PRRT1, PRRT2, PRRT3, PRRT4, PRSS36, PRSS38, PRUNE2, PRXL2A, PSCA, PSD2, PSEN1, PSEN2, PSENEN, PSKH1, PSKH2, PSMD1, PSMD2, PSME4, PTAFR, PTCH1, PTCH2, PTCHD1, PTCHD3, PTCHD4, PTCRA, PTDSS1, PTDSS2, PTGDR, PTGDR2, PTGER1, PTGER2, PTGER3, PTGER4, PTGES, PTGES2, PTGFR, PTGIR, PTGIS, PTH1R, PTH2R, PTK7, PTPN1, PTPN14, PTPN2, PTPN21, PTPN5, PTPRA, PTPRB, PTPRC, PTPRCAP
- PTPRD, PTPRE, PTPRF, PTPRG, PTPRH, PTPRJ, PTPRK, PTPRM, PTPRN, PTPRN2, PTPRO, PTPRQ, PTPRR, PTPRS, PTPRT, PTPRU, PTPRZ1, PTRH2, PTTG1IP, PVR, PVRIG, PXMP2, PXMP4, PXT1, QPCTL, QRFPR, QSOX1, QSOX2, RAB5IF, RABAC1, RABGAP1, RADIL, RAET1E, RAET1G, RAET1L, RALGAPA1, RALGAPA2, RALGPS1, RALGPS2, RAMP1, RAMP2, RAMP3, RAPGEF3, RAPGEF4, RASA2, RASA3, RASA4, RASA4B, RASAL1, RASGRP4
- RASIP1, RB1, RBM4, RBM4B, RCE1, RDH10, RDH16, REC8, RECK, RECQL4, REEP1, REEP2, REEP3, REEP4, REEP5, REEP6, RELCH, RELL1, RELL2, RELT, RER1, RET, RETREG1, RETREG2, RETREG3, RETSAT, RFT1, RGMA, RGMB, RGR, RGS9BP, RGSL1, RHAG, RHBDD1, RHBDD2, RHBDD3, RHBDF1, RHBDF2, RHBDL1, RHBDL2, RHBDL3, RHBG, RHCE, RHCG, RHD, RHEX, RHO, RHOT1, RHOT2, RHOXF2
- RHOXF2B, RIC1, RIC3, RIF1, RMDN2, RMDN3, RMND1, RMND5A, RNASEK, RNF103, RNF112, RNF121, RNF122, RNF123, RNF128, RNF13, RNF130, RNF133, RNF139, RNF144A, RNF144B, RNF145, RNF148, RNF149, RNF150, RNF152, RNF167, RNF170, RNF175, RNF180, RNF182, RNF183, RNF185, RNF186, RNF19A, RNF19B, RNF213, RNF215, RNF217, RNF222, RNF223, RNF24, RNF26, RNF43, RNF5, RNFT1, RNFT2, ROBO1, ROBO2, ROBO3
- ROBO4, ROM1, ROMO1, ROR1, ROR2, ROS1, RPAP1, RPAP2, RPL6, RPN1, RPN2, RPP38-DT, RPRM, RPRML, RPTOR, RRBP1, RRH, RRM2, RRM2B, RRP12, RSAD2, RTL1, RTN1, RTN2, RTN3, RTN4, RTN4R, RTN4RL1, RTP1, RTP2, RTP3, RTP4, RTP5, RUSC2, RUSF1, RXFP1, RXFP2, RXFP3, RXFP4, RYK, RYR1, RYR2, RYR3, S1PR1, S1PR2, S1PR3, S1PR4, S1PR5, SACM1L, SALL2
- SAMD8, SARAF, SAYSD1, SBK2, SBNO2, SC5D, SCAI, SCAMP1, SCAMP2, SCAMP3, SCAMP4, SCAMP5, SCAP, SCAPER, SCARA3, SCARA5, SCARB1, SCARB2, SCARF1, SCARF2, SCCPDH, SCD, SCD5, SCFD2, SCIMP, SCN10A, SCN11A, SCN1A, SCN1B, SCN2A, SCN2B, SCN3A, SCN3B, SCN4A, SCN4B, SCN5A, SCN7A, SCN8A, SCN9A, SCNN1A, SCNN1B, SCNN1D, SCNN1G, SCO1, SCO2, SCTR, SCYL3, SDAD1, SDC1, SDC2
- SDC3, SDC4, SDCBP, SDCBP2, SDHC, SDHD, SDIM1, SDK1, SDK2, SDR16C5, SDR42E1, SDR42E2, SDR9C7, SEC11A, SEC11C, SEC22A, SEC22B, SEC22C, SEC24A, SEC24B, SEC61A1, SEC61A2, SEC61B, SEC61G, SEC62, SEC63, SECTM1, SEL1L, SEL1L2, SEL1L3, SELE, SELENOH, SELENOI, SELENON, SELENOS, SELENOW, SELP, SELPLG, SEMA4A, SEMA4B, SEMA4C, SEMA4D, SEMA4F, SEMA4G, SEMA5A, SEMA5B, SEMA6A, SEMA6B, SEMA6C, SEMA6D
- SEMA7A, SENP1, SENP5, SEPHS1, SEPSECS, SERAC1, SERF1A, SERINC1, SERINC2, SERINC3, SERINC4, SERINC5, SERP1, SERP2, SERPINB10, SERPINB12, SERPINB13, SERPINB2, SERPINB3, SERPINB4, SERPINB5, SERPINB7, SERTM1, SETBP1, SEZ6, SEZ6L, SEZ6L2, SF3B1, SFI1, SFT2D1, SFT2D2, SFT2D3, SFTPC, SFXN1, SFXN2, SFXN3, SFXN4, SFXN5, SGCA, SGCB, SGCD, SGCE, SGCG, SGCZ, SGMS1, SGMS2, SGPL1, SGPP1, SGPP2, SGSM3
- SH3BP1, SH3TC1, SH3TC2, SHISA2, SHISA3, SHISA4, SHISA5, SHISA6, SHISA7, SHISA8, SHISA9, SHISAL1, SHISAL2A, SHISAL2B, SHLD2, SI, SIDT1, SIDT2, SIGIRR, SIGLEC10, SIGLEC11, SIGLEC12, SIGLEC14, SIGLEC15, SIGLEC16, SIGLEC5, SIGLEC6, SIGLEC7, SIGLEC8, SIGLEC9, SIGLECL1, SIGMAR1, SIRPA, SIRPB1, SIRPB2, SIRPD, SIRPG, SIT1, SKIC3, SLAMF1, SLAMF6, SLAMF7, SLAMF8, SLAMF9, SLC10A1, SLC10A2, SLC10A3, SLC10A4, SLC10A5, SLC10A6
- SLC10A7, SLC11A1, SLC11A2, SLC12A1, SLC12A2, SLC12A3, SLC12A4, SLC12A5, SLC12A6, SLC12A7, SLC12A8, SLC12A9, SLC13A1, SLC13A2, SLC13A3, SLC13A4, SLC13A5, SLC14A1, SLC14A2, SLC15A1, SLC15A2, SLC15A3, SLC15A4, SLC15A5, SLC16A1, SLC16A10, SLC16A11, SLC16A12, SLC16A13, SLC16A14, SLC16A2, SLC16A3, SLC16A4, SLC16A5, SLC16A6, SLC16A7, SLC16A8, SLC16A9, SLC17A1, SLC17A2, SLC17A3, SLC17A4, SLC17A5, SLC17A6, SLC17A7, SLC17A8, SLC17A9, SLC18A1, SLC18A2, SLC18A3
- SLC18B1, SLC19A1, SLC19A2, SLC19A3, SLC1A1, SLC1A2, SLC1A3, SLC1A4, SLC1A5, SLC1A6, SLC1A7, SLC20A1, SLC20A2, SLC22A1, SLC22A10, SLC22A11, SLC22A12, SLC22A13, SLC22A14, SLC22A15, SLC22A16, SLC22A17, SLC22A2, SLC22A23, SLC22A24, SLC22A25, SLC22A3, SLC22A31, SLC22A4, SLC22A5, SLC22A6, SLC22A7, SLC22A8, SLC22A9, SLC23A1, SLC23A2, SLC23A3, SLC24A1, SLC24A2, SLC24A3, SLC24A4, SLC24A5, SLC25A1, SLC25A10, SLC25A11, SLC25A12, SLC25A13, SLC25A14, SLC25A15, SLC25A16
- SLC25A17, SLC25A18, SLC25A19, SLC25A2, SLC25A20, SLC25A21, SLC25A22, SLC25A23, SLC25A24, SLC25A25, SLC25A26, SLC25A27, SLC25A28, SLC25A29, SLC25A3, SLC25A30, SLC25A31, SLC25A32, SLC25A33, SLC25A34, SLC25A35, SLC25A36, SLC25A37, SLC25A38, SLC25A39, SLC25A4, SLC25A40, SLC25A41, SLC25A42, SLC25A43, SLC25A44, SLC25A45, SLC25A46, SLC25A47, SLC25A48, SLC25A5, SLC25A51, SLC25A52, SLC25A53, SLC25A6, SLC26A1, SLC26A10P, SLC26A11, SLC26A2, SLC26A3, SLC26A4, SLC26A5, SLC26A6, SLC26A7, SLC26A8
- SLC26A9, SLC27A1, SLC27A2, SLC27A3, SLC27A4, SLC27A5, SLC27A6, SLC28A1, SLC28A2, SLC28A3, SLC29A1, SLC29A2, SLC29A3, SLC29A4, SLC2A1, SLC2A10, SLC2A11, SLC2A12, SLC2A13, SLC2A14, SLC2A2, SLC2A3, SLC2A4, SLC2A5, SLC2A6, SLC2A7, SLC2A8, SLC2A9, SLC30A1, SLC30A10, SLC30A2, SLC30A3, SLC30A4, SLC30A5, SLC30A6, SLC30A7, SLC30A8, SLC30A9, SLC31A1, SLC31A2, SLC32A1, SLC33A1, SLC34A1, SLC34A2, SLC34A3, SLC35A1, SLC35A2, SLC35A3, SLC35A4, SLC35A5
- SLC35B1, SLC35B2, SLC35B3, SLC35B4, SLC35C1, SLC35C2, SLC35D1, SLC35D2, SLC35D3, SLC35E1, SLC35E2A, SLC35E2B, SLC35E3, SLC35E4, SLC35F1, SLC35F2, SLC35F3, SLC35F4, SLC35F5, SLC35F6, SLC35G1, SLC35G2, SLC35G3, SLC35G5, SLC35G6, SLC36A1, SLC36A2, SLC36A3, SLC36A4, SLC37A1, SLC37A2, SLC37A3, SLC37A4, SLC38A1, SLC38A10, SLC38A11, SLC38A2, SLC38A3, SLC38A4, SLC38A5, SLC38A6, SLC38A7, SLC38A8, SLC38A9, SLC39A1, SLC39A10, SLC39A11, SLC39A12, SLC39A13, SLC39A14
- SLC39A2, SLC39A3, SLC39A4, SLC39A5, SLC39A6, SLC39A7, SLC39A8, SLC39A9, SLC3A1, SLC3A2, SLC40A1, SLC41A1, SLC41A2, SLC41A3, SLC43A1, SLC43A2, SLC43A3, SLC44A1, SLC44A2, SLC44A3, SLC44A4, SLC44A5, SLC45A1, SLC45A2, SLC45A3, SLC45A4, SLC46A1, SLC46A2, SLC46A3, SLC47A1, SLC47A2, SLC48A1, SLC49A3, SLC49A4, SLC4A1, SLC4A10, SLC4A11, SLC4A2, SLC4A3, SLC4A4, SLC4A5, SLC4A7, SLC4A8, SLC4A9, SLC50A1, SLC51A, SLC51B, SLC52A1, SLC52A2, SLC52A3
- SLC5A1, SLC5A10, SLC5A11, SLC5A12, SLC5A2, SLC5A3, SLC5A4, SLC5A5, SLC5A6, SLC5A7, SLC5A8, SLC5A9, SLC66A1, SLC66A1LP, SLC66A2, SLC66A3, SLC67A1, SLC6A1, SLC6A11, SLC6A12, SLC6A13, SLC6A14, SLC6A15, SLC6A16, SLC6A17, SLC6A18, SLC6A19, SLC6A2, SLC6A20, SLC6A3, SLC6A4, SLC6A5, SLC6A6, SLC6A7, SLC6A8, SLC6A9, SLC7A1, SLC7A10, SLC7A11, SLC7A13, SLC7A14, SLC7A2, SLC7A3, SLC7A4, SLC7A5, SLC7A6, SLC7A7, SLC7A8, SLC7A9, SLC8A1
- SLC8A2, SLC8A3, SLC8B1, SLC9A1, SLC9A2, SLC9A3, SLC9A4, SLC9A5, SLC9A6, SLC9A7, SLC9A8, SLC9A9, SLC9B1, SLC9B2, SLC9C1, SLC9C2, SLCO1A2, SLCO1B1, SLCO1B3, SLCO1B7, SLCO1C1, SLCO2A1, SLCO2B1, SLCO3A1, SLCO4A1, SLCO4C1, SLCO5A1, SLCO6A1, SLF1, SLFN12L, SLITRK1, SLITRK2, SLITRK3, SLITRK4, SLITRK5, SLITRK6, SLMAP, SLN, SMAGP, SMARCAD1, SMCO2, SMCO3, SMCO4, SMDT1, SMG5, SMG8, SMG9, SMIM1, SMIM10, SMIM11
- SMIM12, SMIM13, SMIM14, SMIM15, SMIM17, SMIM18, SMIM19, SMIM2, SMIM20, SMIM21, SMIM22, SMIM23, SMIM24, SMIM3, SMIM43, SMIM5, SMIM7, SMIM8, SMIM9, SMLR1, SMO, SMPD2, SMPD3, SMPD4, SMPDL3B, SMYD4, SNAPC4, SNHG28, SNN, SNORC, SNPH, SNTN, SNX13, SNX14, SNX19, SOAT1, SOAT2, SORCS1, SORCS2, SORCS3, SORL1, SORT1, SP9, SPACA1, SPACA3, SPACDR, SPAG4, SPAM1, SPAST, SPATA17
- SPATA2, SPATA31A1, SPATA31A3, SPATA31A5, SPATA31A6, SPATA31A7, SPATA31D1, SPATA31E1, SPATA31F1, SPATA31J1, SPATA9, SPCS1, SPCS2, SPCS3, SPEM1, SPEM2, SPG11, SPG7, SPHK1, SPINT1, SPINT2, SPN, SPNS1, SPNS2, SPNS3, SPO16, SPPL2A, SPPL2B, SPPL2C, SPPL3, SPRED1, SPRED2, SPRED3, SPRN, SPRY1, SPRY2, SPRY3, SPRY4, SPTLC1, SPTLC2, SPTLC3, SPTSSA, SPTSSB, SQLE, SRD5A1, SRD5A2, SRD5A3, SREBF1, SREBF2, SRGAP1
- SRGAP2, SRGAP3, SRPRB, SSMEM1, SSPN, SSR1, SSR2, SSR3, SSR4, SSTR1, SSTR2, SSTR3, SSTR4, SSTR5, ST14, ST3GAL2, ST3GAL3, ST3GAL4, ST3GAL5, ST3GAL6, ST6GAL2, ST6GALNAC6, ST7, ST7L, ST8SIA5, STAB1, STAB2, STARD3, STARD3NL, STEAP1, STEAP1B, STEAP2, STEAP3, STEAP4, STEEP1, STIM1, STIM2, STIMATE, STING1, STK36, STK40, STOM, STOML1, STOML3, STON2, STRA6, STRIP1, STRIP2, STS, STT3A
- STT3B, STUM, STX10, STX11, STX12, STX16, STX17, STX18, STX19, STX1A, STX1B, STX2, STX3, STX4, STX5, STX6, STX7, STX8, STYK1, STYXL1, STYXL2, SUCNR1, SUCO, SUN1, SUN2, SUN3, SUN5, SURF1, SURF4, SUSD1, SUSD2, SUSD3, SUSD4, SUSD5, SUSD6, SV2A, SV2B, SV2C, SVOP, SVOPL, SYBU, SYMPK, SYNDIG1, SYNDIG1L, SYNE1, SYNE2, SYNE3, SYNE4, SYNGAP1, SYNGR1
- SYNGR2, SYNGR3, SYNGR4, SYNJ1, SYNJ2, SYNJ2BP, SYNPR, SYP, SYPL1, SYPL2, SYS1, SYT1, SYT10, SYT11, SYT12, SYT14, SYT15, SYT16, SYT2, SYT3, SYT4, SYT5, SYT6, SYT7, SYT8, SYT9, SYVN1, TAAR1, TAAR2, TAAR3P, TAAR5, TAAR6, TAAR8, TAAR9, TACR1, TACR2, TACR3, TACSTD2, TAF1B, TAFAZZIN, TANC2, TANGO6, TAOK2, TAP1, TAP2, TAPBP, TAPBPL, TAPT1, TARM1, TAS1R1
- TAS1R2, TAS1R3, TAS2R1, TAS2R10, TAS2R13, TAS2R14, TAS2R16, TAS2R19, TAS2R20, TAS2R3, TAS2R30, TAS2R31, TAS2R38, TAS2R39, TAS2R4, TAS2R40, TAS2R41, TAS2R42, TAS2R43, TAS2R45, TAS2R46, TAS2R5, TAS2R50, TAS2R60, TAS2R7, TAS2R8, TAS2R9, TBC1D1, TBC1D10B, TBC1D13, TBC1D14, TBC1D19, TBC1D2, TBC1D20, TBC1D2B, TBC1D32, TBC1D4, TBC1D5, TBC1D7, TBC1D8, TBC1D8B, TBC1D9, TBC1D9B, TBCD, TBCK, TBXA2R, TBXAS1, TC2N, TCF25, TCIRG1
- TCP11, TCTA, TCTN2, TCTN3, TDRD15, TDRD9, TDRKH, TECR, TECRL, TECTA, TECTB, TEDDM1, TEFM, TEK, TELO2, TENM1, TENM2, TENM3, TENM4, TENT4A, TENT4B, TEPSIN, TERT, TEX10, TEX2, TEX261, TEX28, TEX29, TEX38, TEX46, TFAP2E, TFR2, TFRC, TGFA, TGFBR1, TGFBR2, TGFBR3, TGFBR3L, TGOLN2, THAP12, THBD, THSD1, THSD7A, THSD7B, THY1, TIE1, TIGIT, TIMD4, TIMELESS, TIMM17A
- TIMM17B, TIMM21, TIMM22, TIMM23, TIMM23B, TIMM50, TIMMDC1, TLCD1, TLCD2, TLCD3A, TLCD3B, TLCD4, TLCD5, TLNRD1, TLR1, TLR10, TLR2, TLR3, TLR4, TLR5, TLR6, TLR7, TLR8, TLR9, TM2D1, TM2D2, TM2D3, TM4SF1, TM4SF18, TM4SF19, TM4SF20, TM4SF4, TM4SF5, TM6SF1, TM6SF2, TM7SF2, TM7SF3, TM9SF1, TM9SF2, TM9SF3, TM9SF4, TMBIM1, TMBIM4, TMBIM6, TMC1, TMC2, TMC3, TMC4, TMC5, TMC6
- TMC7, TMC8, TMCC1, TMCC2, TMCC3, TMCO1, TMCO2, TMCO3, TMCO4, TMCO5A, TMCO6, TMED1, TMED10, TMED2, TMED3, TMED4, TMED5, TMED6, TMED7, TMED9, TMEFF1, TMEFF2, TMEM100, TMEM101, TMEM104, TMEM105, TMEM106A, TMEM106B, TMEM106C, TMEM107, TMEM108, TMEM109, TMEM11, TMEM114, TMEM115, TMEM116, TMEM117, TMEM119, TMEM120A, TMEM120B, TMEM121, TMEM121B, TMEM123, TMEM125, TMEM126A, TMEM126B, TMEM127, TMEM128, TMEM129, TMEM130
- TMEM131, TMEM131L, TMEM132A, TMEM132B, TMEM132C, TMEM132D, TMEM132E, TMEM134, TMEM135, TMEM138, TMEM139, TMEM140, TMEM141, TMEM143, TMEM144, TMEM145, TMEM147, TMEM14A, TMEM14B, TMEM14C, TMEM14EP, TMEM150A, TMEM150B, TMEM150C, TMEM151A, TMEM151B, TMEM154, TMEM156, TMEM158, TMEM160, TMEM161A, TMEM161B, TMEM163, TMEM164, TMEM165, TMEM167A, TMEM167B, TMEM168, TMEM169, TMEM17, TMEM170A, TMEM170B, TMEM171, TMEM174, TMEM175, TMEM176A, TMEM176B, TMEM177, TMEM178A, TMEM178B
- TMEM179, TMEM179B, TMEM18, TMEM181, TMEM182, TMEM183A, TMEM183BP, TMEM184A, TMEM184B, TMEM184C, TMEM185A, TMEM185B, TMEM186, TMEM187, TMEM19, TMEM190, TMEM191B, TMEM192, TMEM196, TMEM198, TMEM200A, TMEM200B, TMEM200C, TMEM201, TMEM202, TMEM203, TMEM204, TMEM205, TMEM207, TMEM208, TMEM209, TMEM210, TMEM212, TMEM213, TMEM214, TMEM215, TMEM216, TMEM217, TMEM218, TMEM219, TMEM220, TMEM221, TMEM222, TMEM223, TMEM225, TMEM229A, TMEM229B, TMEM230, TMEM231, TMEM232
- TMEM233, TMEM234, TMEM235, TMEM236, TMEM237, TMEM238, TMEM239, TMEM240, TMEM241, TMEM242, TMEM243, TMEM244, TMEM245, TMEM247, TMEM248, TMEM249, TMEM25, TMEM250, TMEM252, TMEM253, TMEM254, TMEM255A, TMEM255B, TMEM256, TMEM258, TMEM259, TMEM26, TMEM260, TMEM262, TMEM263, TMEM266, TMEM267, TMEM268, TMEM270, TMEM273, TMEM278, TMEM30A, TMEM30B, TMEM31, TMEM33, TMEM35A, TMEM35B, TMEM37, TMEM38A, TMEM38B, TMEM39A, TMEM39B, TMEM40, TMEM41A, TMEM41B
- TMEM42, TMEM43, TMEM44, TMEM45A, TMEM45B, TMEM47, TMEM50A, TMEM50B, TMEM51, TMEM52, TMEM52B, TMEM53, TMEM54, TMEM59, TMEM59L, TMEM60, TMEM61, TMEM62, TMEM63A, TMEM63B, TMEM63C, TMEM64, TMEM65, TMEM67, TMEM68, TMEM69, TMEM70, TMEM71, TMEM72, TMEM74, TMEM74B, TMEM78, TMEM79, TMEM80, TMEM81, TMEM82, TMEM86A, TMEM86B, TMEM87A, TMEM87B, TMEM88, TMEM89, TMEM8B, TMEM9, TMEM91, TMEM92, TMEM94, TMEM95, TMEM97, TMEM98
- TMEM9B, TMIE, TMIGD1, TMIGD2, TMIGD3, TMPPE, TMPRSS11A, TMPRSS11B, TMPRSS11D, TMPRSS11E, TMPRSS11F, TMPRSS12, TMPRSS13, TMPRSS15, TMPRSS2, TMPRSS3, TMPRSS4, TMPRSS5, TMPRSS6, TMPRSS7, TMPRSS9, TMTC1, TMTC2, TMTC3, TMTC4, TMUB1, TMUB2, TMX1, TMX2, TMX3, TMX4, TNF, TNFRSF10A, TNFRSF10B, TNFRSF10C, TNFRSF10D, TNFRSF11A, TNFRSF12A, TNFRSF13B, TNFRSF13C, TNFRSF14, TNFRSF17, TNFRSF18, TNFRSF19, TNFRSF1A, TNFRSF1B, TNFRSF21, TNFRSF25, TNFRSF4, TNFRSF8
- TNFRSF9, TNFSF10, TNFSF11, TNFSF13, TNFSF13B, TNFSF14, TNFSF15, TNFSF18, TNFSF4, TNFSF8, TNFSF9, TNK1, TNMD, TOMM20, TOMM20L, TOMM22, TOMM5, TOMM6, TOMM7, TOMM70, TOMT, TOP6BL, TOR1AIP1, TOR1AIP2, TOR4A, TP53AIP1, TP53I11, TP53I13, TPBG, TPBGL, TPCN1, TPCN2, TPO, TPRA1, TPTE, TPTE2, TRABD, TRABD2A, TRABD2B, TRAF3IP3, TRAM1, TRAM1L1, TRAM2, TRARG1, TRAT1, TRDN, TREM1, TREM2, TREML1, TREML2
- TREML4, TREX1, TRHDE, TRHR, TRIL, TRIM13, TRIM59, TRIP12, TRIQK, TRNP1, TRPA1, TRPC1, TRPC3, TRPC4, TRPC4AP, TRPC5, TRPC6, TRPC7, TRPM1, TRPM2, TRPM3, TRPM4, TRPM5, TRPM6, TRPM7, TRPM8, TRPV1, TRPV2, TRPV3, TRPV4, TRPV5, TRPV6, TRRAP, TSBP1, TSC1, TSC2, TSHR, TSNARE1, TSPAN1, TSPAN10, TSPAN11, TSPAN12, TSPAN13, TSPAN14, TSPAN15, TSPAN16, TSPAN17, TSPAN18, TSPAN19, TSPAN2
- TSPAN3, TSPAN31, TSPAN32, TSPAN33, TSPAN4, TSPAN5, TSPAN6, TSPAN7, TSPAN8, TSPAN9, TSPO2, TSR3, TSSK1B, TSSK2, TSSK3, TSSK4, TSSK6, TTBK2, TTC12, TTC13, TTC14, TTC28, TTC3, TTC39A, TTC39B, TTC39C, TTF2, TTI1, TTLL11, TTMP, TTYH1, TTYH2, TTYH3, TUBGCP6, TUSC3, TVP23A, TVP23B, TVP23C, TXNDC11, TXNDC15, TXNDC16, TYR, TYRO3, TYROBP, TYRP1, TYSND1, TYW1, TYW1B, UBA1, UBA6
- UBA7, UBAC2, UBE2J1, UBE2J2, UBE3A, UBE3C, UBE4A, UBIAD1, UBR1, UBR2, UBR3, UBR4, UBXN4, UBXN8, UCP1, UCP2, UCP3, UGCG, UGT2A1, UGT2A2, UGT2A3, UGT2B10, UGT2B11, UGT2B15, UGT2B17, UGT2B28, UGT2B4, UGT2B7, UGT3A1, UGT3A2, UGT8, ULBP1, ULBP2, ULBP3, ULK4, UMOD, UMODL1, UNC50, UNC5A, UNC5B, UNC5C, UNC5D, UNC79, UNC80, UNC93A, UNC93B1, UPK1A, UPK1B, UPK2, UPK3A
- UPK3BL1, UPP1, UPP2, UQCC1, UQCC3, UQCC4, UQCC5, UQCR10, UQCR11, UQCRQ, URB1, URB2, USE1, USH2A, USO1, USP19, USP30, USP48, UST, UTP20, UTS2R, UVRAG, UXT, VAC14, VAMP1, VAMP2, VAMP3, VAMP4, VAMP5, VAMP7, VAMP8, VANGL1, VANGL2, VAPA, VAPB, VASN, VEZT, VIPR1, VIPR2, VKORC1, VKORC1L1, VMA12, VMA21, VMP1, VN1R1, VN1R2, VN1R3, VN1R4, VN1R5, VNN1
- VNN2, VOPP1, VPS13B, VPS13D, VPS33A, VPS33B, VPS50, VRK2, VSIG1, VSIG10, VSIG10L, VSIG2, VSIG4, VSIG8, VSIR, VSTM1, VSTM2A, VSTM4, VSTM5, VTCN1, VTI1A, VTI1B, WASHC4, WASHC5, WBP1, WBP1L, WDFY3, WDFY4, WDPCP, WDR11, WDR19, WDR25, WDR35, WDR64, WDR75, WDR81, WDR83OS, WDR87, WDR90, WFDC8, WFS1, WLS, WNK4, WNT2B, WWP1, XBP1, XCR1, XG, XK, XKR3
- XKR4, XKR5, XKR6, XKR7, XKR8, XKR9, XKRX, XKRY, XPNPEP2, XPO6, XPR1, XRCC2, XXYLT1, YIF1A, YIF1B, YIPF1, YIPF2, YIPF3, YIPF4, YIPF5, YIPF6, YIPF7, YME1L1, YWHAH-AS1, ZACN, ZAN, ZBED5, ZBTB39, ZBTB8B, ZDHHC1, ZDHHC11, ZDHHC11B, ZDHHC12, ZDHHC13, ZDHHC14, ZDHHC15, ZDHHC16, ZDHHC17, ZDHHC18, ZDHHC19, ZDHHC2, ZDHHC20, ZDHHC21, ZDHHC22, ZDHHC23, ZDHHC24, ZDHHC3, ZDHHC4, ZDHHC5, ZDHHC6
- ZDHHC7, ZDHHC8, ZDHHC9, ZFPL1, ZFYVE27, ZFYVE28, ZG16B, ZMPSTE24, ZMYND12, ZNF358, ZNF511, ZNF536, ZNF618, ZNF853, ZNF862, ZNRF3, ZNRF4, ZP1, ZP2, ZP3, ZP4, ZPLD1, ZSWIM1, ZZEF1